Organism: Homo sapiens

Regulation collected from pathway and interaction resources:
- E2F4 (Transcription factor E2F4) regulates transcription of [this gene product] [HTRIdb; PMID 17531812]

Intercellular roles and location: cell surface, extracellular, plasma membrane, plasma membrane transmembrane, receptor, transmembrane

Target: OR2D3
Identifier: Q8NGH3
Protein name: Olfactory receptor 2D3